Reaction: 1,2-Diacyl-sn-glycerol(16:0/20:5(5Z,8Z,11Z,14Z,17Z)) + (5Z,8Z,11Z,14Z,17Z)-eicosapentaenoyl-CoA = Triacylglycerol (16:0/20:5(5Z,8Z,11Z,14Z,17Z)/20:5(5Z,8Z,11Z,14Z,17Z)) + CoA
Not balanced or not checked.
Compounds:
- 1,2-Diacyl-sn-glycerol(16:0/20:5(5Z,8Z,11Z,14Z,17Z)) (MNXM1091517; biggM:12dgr160205n3)
- (5Z,8Z,11Z,14Z,17Z)-eicosapentaenoyl-CoA (MNXM1105681; chebi:73862), C41H60N7O17P3S, charge -4, SMILES CC/C=C\C/C=C\C/C=C\C/C=C\C/C=C\CCCC(=O)SCCNC(=O)CCNC(=O)[C@H](O)C(C)(C)COP(=O)([O-])OP(=O)([O-])OC[C@H]1O[C@@H](N2C=NC3=C2N=CN=C3N)[C@H](O)[C@@H]1OP(=O)([O-])[O-]
- Triacylglycerol (16:0/20:5(5Z,8Z,11Z,14Z,17Z)/20:5(5Z,8Z,11Z,14Z,17Z)) (MNXM1094184; biggM:tag160205n3205n3)
- CoA (MNXM727276; chebi:57287), C21H32N7O16P3S, charge -4, SMILES CC(C)(COP(=O)([O-])OP(=O)([O-])OC[C@H]1O[C@@H](N2C=NC3=C2N=CN=C3N)[C@H](O)[C@@H]1OP(=O)([O-])[O-])[C@@H](O)C(=O)NCCC(=O)NCCS

The same reaction in each source database:
- BiGG: Coenzyme A + Triacylglycerol (16:0/20:5(5Z,8Z,11Z,14Z,17Z)/20:5(5Z,8Z,11Z,14Z,17Z)) = Timnodonyl coenzyme A + 1,2-Diacyl-sn-glycerol(16:0/20:5(5Z,8Z,11Z,14Z,17Z))

Names: Acyl-CoA: diacylglycerol acyltransferase (16:0/20:5(5Z,8Z,11Z,14Z,17Z)/20:5(5Z,8Z,11Z,14Z,17Z))

Source identifiers: BiGG ACOADAGAT_PALM_EPA_EPA_c
MetaNetX MNXR154316
